para-methyl-4-methylaminorex
Homo sapiens, Comparative Toxicogenomics Database, MeSH C000598109

Para-methyl-4-methylaminorex binds to protein:
- SLC6A2, SLC6A3, SLC6A4 (PMID 29908239)

Para-methyl-4-methylaminorex results in decreased activity of protein:
- SLC6A2, SLC6A3, SLC6A4 (PMID 30776375)

Interactions in context:
- para-methyl-4-methylaminorex inhibits the reaction [SLC18A2 protein results in increased uptake of Dopamine] (PMID 29908239)
- Monensin promotes the reaction [para-methyl-4-methylaminorex inhibits the reaction [SLC6A2 protein results in increased uptake of 1-Methyl-4-phenylpyridinium]] (PMID 29908239)
- para-methyl-4-methylaminorex inhibits the reaction [SLC6A2 protein results in increased uptake of 1-Methyl-4-phenylpyridinium] (PMID 29908239)
- SLC6A2 protein results in increased uptake of para-methyl-4-methylaminorex (PMID 30776375)
- Monensin promotes the reaction [para-methyl-4-methylaminorex inhibits the reaction [SLC6A3 protein results in increased uptake of 1-Methyl-4-phenylpyridinium]] (PMID 29908239)
- para-methyl-4-methylaminorex inhibits the reaction [SLC6A3 protein results in increased uptake of 1-Methyl-4-phenylpyridinium] (PMID 29908239)
- para-methyl-4-methylaminorex inhibits the reaction [SLC6A3 protein results in increased uptake of Dopamine] (PMID 30776375)
- SLC6A3 protein results in increased uptake of para-methyl-4-methylaminorex (PMID 30776375)
- Monensin promotes the reaction [para-methyl-4-methylaminorex inhibits the reaction [SLC6A4 protein results in increased uptake of Serotonin]] (PMID 29908239)
- para-methyl-4-methylaminorex inhibits the reaction [SLC6A4 protein results in increased uptake of Serotonin] (PMID 29908239)
- SLC6A4 protein results in increased uptake of para-methyl-4-methylaminorex (PMID 30776375)

Effects on cell and tissue processes:
- para-methyl-4-methylaminorex results in increased dopamine secretion, in Brain, Synaptosomes (PMID 24841869)
- para-methyl-4-methylaminorex results in increased norepinephrine secretion, in Brain, Synaptosomes (PMID 24841869)
- para-methyl-4-methylaminorex results in increased serotonin secretion, in Brain, Synaptosomes (PMID 24841869)
